Salmonella enterica serotype O:9,46 O antigen biosynthesis (MetaCyc pathway; reactions matched in BKMS-react)

1. UDP-alpha-D-galactose + undecaprenyl phosphate = UMP + alpha-D-galactosyl-diphosphoundecaprenol
   enzyme: undecaprenyl-phosphate galactose phosphotransferase (EC 2.7.8.6)
   note: natural substrates
   ids: KEGG R01535; MetaCyc 2.7.8.6-RXN; BRENDA BR48094
2. GDP-alpha-D-mannose + alpha-L-Rha-(1->3)-alpha-D-Gal-PP-Und = GDP + beta-D-Man-(1->4)-alpha-L-Rha-(1->3)-alpha-D-Gal-PP-Und
   enzyme: GDP-Man:alpha-L-Rha-(1->3)-alpha-D-Gal-PP-Und beta-1,4-mannosyltransferase (EC 2.4.1.383)
   note: natural substrates
   ids: MetaCyc RXN-21852; BRENDA BR53240
3. dTDP-beta-L-rhamnose + alpha-D-galactosyl-diphospho-ditrans,octacis-undecaprenol = dTDP + alpha-L-Rha-(1->3)-alpha-D-Gal-PP-Und
   enzyme:  (EC 2.4.1); dTDP-Rha:alpha-D-Gal-diphosphoundecaprenol alpha-1,3-rhamnosyltransferase (EC 2.4.1.377)
   note: natural substrates
   ids: KEGG R08857; MetaCyc RXN-21844; BRENDA BR53234
4. CDP-alpha-D-tyvelose + beta-D-Man--(1rarr4)-alpha-L-Rha-(1rarr3)-alpha-D-Gal-PP-Und = alpha-D-Tyv-(1rarr3)-beta-D-Man-(1rarr4)-alpha-L-Rha-(1rarr3)-alpha-D-Gal-PP-Und + CDP + H+
   enzyme: CDP-abequose:alpha-D-Man-(1->4)-alpha-L-Rha-(1->3)-alpha-D-Gal-PP-Und alpha-1,3-abequosyltransferase (EC 2.4.1.60)
   note: natural substrates
   ids: MetaCyc RXN-21853
5. alpha-D-Tyv-(1rarr3)-beta-D-Man-(1rarr4)-alpha-L-Rha-(1rarr3)-alpha-D-Gal-PP-Und = Salmonella enterica serotype O:9,46 O antigen + di-trans,octa-cis-undecaprenyl diphosphate + H+
   enzyme:  (EC 2.4.99)
   note: natural substrates, protein
   ids: MetaCyc RXN-22034
6. alpha-D-Tyv-(1rarr3)-beta-D-Man-(1rarr4)-alpha-L-Rha-(1rarr3)-alpha-D-Gal-PP-Und + H+ = alpha-D-Tyv-(1rarr3)-beta-D-Man-(1rarr4)-alpha-L-Rha-(1rarr3)-alpha-D-Gal-PP-Und + H+
   enzyme: no enzyme assigned
   note: natural substrates
   ids: MetaCyc TRANS-RXN-434
Gene names in square brackets are Swiss-Prot proteins with that EC number.